# The Plastid Outer Envelope Porin of 21 kDa (OEP21) Family (TC 1.B.29)

Transporter Classification Database family. Class 1: Channels/Pores; subclass 1.B: β-Barrel Porins.

OEP21 is a 177 aa, chloroplastic, 8-stranded, β-barrel type, homooligomeric, voltage-dependent outer envelope protein that selectively allows exchange of triosephosphates, 3-phosphoglycerate and inorganic phosphate between the plant cell cytoplasm and the chloroplast. The anion selectivity and asymmetric transport properties of OEP21 are modulated by the ratio of ATP to organic and inorganic phosphates in the intermembrane space. ATP binding causes a switch from inwardly to outwardly rectifying, and the channel becomes slightly cation-selective. Conditions that lead to export of triose-P from chloroplasts (i.e., under conditions of photosynthesis), give rise to outward rectifying OEP21 channels, while a larger ATP/triose-P ratio under conditions of dark metabolism, leads to inward rectifying OEP21 channels. Therefore, OEP21 is an ATP-regulated solute-selective porin.

Oep21 is a channel formed by eight β-strands with a wide pore vestibule of approximately 2.4 nm at the intermembrane site and a narrower filter pore of approximately 1 nm (Hemmler et al., 2006). The Oep21 pore contains two high affinity sites for ATP, one located at a relative transmembrane electrical distance of 0.56 and the second close to the vestibule at the intermembrane site. The ATP-dependent current block and reduction in anion selectivity of the Oep21 channel is relieved by the competitive binding of phosphorylated metabolic intermediates like 3-phosphoglycerate and glyceraldehyde 3-phosphate. Deletion of a C-terminal putative FX4K binding motif in Oep21 decreased the capability of the channel to tune its ion selectivity by about 50%, whereas current block remained unchanged (Hemmler et al., 2006).

OEP21 has at least two homologues in Arabidopsis thaliana. One of them (AAG40412) is 167 aas long and is 54% identical to OEP21, while the other (AAF80623) is 203 aas long with a C-terminal extension relative to OEP21 and exhhibits 46% identity with OEP21.

The generalized transport reaction catalyzed by OEP21 is:

Solutes (anion selective; cytoplasm) solutes (chloroplast).